# CRL1 (NAD(P)-binding Rossmann-fold superfamily protein)

Organism: Arabidopsis thaliana
Source: UbiBrowser, known E3 ligase substrates

E3 family: Other

Substrates (1):
- RGL2 (RGA-like 2): We provide genetic evidence to demonstrate that the germination phenotype of csn1-10 is caused by over-accumulation of RGL2, a substrate of the SCF (CRL1) ubiquitin E3 ligase, while the csn5a-1 phenotype is caused by over-accumulation of RGL2 as well as ABI5; PMID 29462139
